A KEGG ortholog group

Functional classification
* KEGG Orthology (KO) > Brite Hierarchies > Protein families: genetic information processing > Chromosome and associated proteins
* Chromosome and associated proteins > Eukaryotic type > Centromeric chromatin formation proteins > Kinetochore proteins > Centromere proteins
* Chromosome and associated proteins > Eukaryotic type > Centromeric chromatin formation proteins > Kinetochore proteins > Mis6 complex

The ortholog described above: centromere protein I
KEGG ortholog K11501
Symbol: CENPI

Genes in model organisms
* Homo sapiens (human): CENPI
* Mus musculus (house mouse): Cenpi
* Saccharomyces cerevisiae (budding yeast): CTF3
* Rattus norvegicus (rat): Cenpi
* Danio rerio (zebrafish): cenpi
* Schizosaccharomyces pombe (fission yeast): mis6

References
* Shiroiwa Y et al. Mis17 is a regulatory module of the Mis6-Mal2-Sim4 centromere complex that is required for the recruitment of CenH3/CENP-A in fission yeast. PLoS One 6:e17761 (2011) doi:10.1371/journal.pone.0017761
* Hayashi A et al. Reconstruction of the kinetochore during meiosis in fission yeast Schizosaccharomyces pombe. Mol Biol Cell 17:5173-84 (2006) doi:10.1091/mbc.E06-05-0388
* Okada M et al. The CENP-H-I complex is required for the efficient incorporation of newly synthesized CENP-A into centromeres. Nat Cell Biol 8:446-57 (2006) doi:10.1038/ncb1396
